A compound

Properties
* Formula: C15H10O5
* Exact mass: 270.0528
* Mol weight: 270.24

Classification
* Lipids > PK  Polyketides > PK12 Flavonoids > PK1211 Flavones and Flavonols
* Phytochemical compounds > Flavonoids > Flavonoids > Flavonols

The compound described above: Resokaempherol
KEGG compound C10037
Also called: 5-Deoxykaempferol; 3,7,4'-Trihydroxyflavone

Cross-references
* CAS: 2034-65-3
* PubChem: 12223
* LIPIDMAPS: LMPK12111552
* KNApSAcK: C00004540
* NIKKAJI: J884B
